Pathway figure: Classical view of three independent Wnt signalling pathways
Paper: From individual Wnt pathways towards a Wnt signalling network. Hans A Kestler, et al. Philos Trans R Soc Lond B Biol Sci. 2008 Apr 12;363(1495):1333-1347. PMC2610122, Figure 1
Automatic matches of the figure's words to Homo sapiens gene names (unchecked): ROR2, RHOA, APC, CAT, NLK

Caption: The classical view of three independent Wnt signalling pathways. Graph representations are given, including the core components of the (a) canonical Wnt/β-catenin pathway (yellow), (b) the Wnt/calcium pathway (orange) and (c) the Wnt/JNK pathway (white, also called planar cell polarity pathway). Edges indicate direct protein–protein interactions or may relate to an epistatic relationship between two components within a signalling pathway.
